Histidine Metabolism in Escherichia coli O111:H- str. 11128
Subsystem of iECO111_1330, a genome-scale metabolic model of Escherichia coli O111:H- str. 11128. It holds 10 reactions and 9 genes.

1. Phosphoribosylpyrophosphate synthetase, EC 2.7.6.1
   ATP + Alpha-D-Ribose 5-phosphate <-> AMP + H+ + 5-Phospho-alpha-D-ribose 1-diphosphate  (cytosol)
   Genes: prsA [ECO111_1536]

2. ATP phosphoribosyltransferase, EC 2.4.2.17
   ATP + 5-Phospho-alpha-D-ribose 1-diphosphate -> Diphosphate + 1-(5-Phosphoribosyl)-ATP  (cytosol)
   Genes: hisG [ECO111_2743]

3. Phosphoribosyl-ATP pyrophosphatase, EC 3.6.1.31
   H2O + 1-(5-Phosphoribosyl)-ATP -> H+ + Diphosphate + 1-(5-Phosphoribosyl)-AMP  (cytosol)
   Genes: hisI [ECO111_2750]

4. Phosphoribosyl-AMP cyclohydrolase, EC 3.5.4.19
   H2O + 1-(5-Phosphoribosyl)-AMP -> 1-(5-Phosphoribosyl)-5-[(5-phosphoribosylamino)methylideneamino]imidazole-4-carboxamide  (cytosol)
   Genes: hisI [ECO111_2750]

5. 1-(5-phosphoribosyl)-5-[(5-phosphoribosylamino)methylideneamino)imidazole-4-carboxamide isomerase, EC 5.3.1.16
   1-(5-Phosphoribosyl)-5-[(5-phosphoribosylamino)methylideneamino]imidazole-4-carboxamide <-> 5-[(5-phospho-1-deoxyribulos-1-ylamino)methylideneamino]-1-(5-phosphoribosyl)imidazole-4-carboxamide  (cytosol)
   Genes: hisA [ECO111_2748]

6. Imidazole-glycerol-3-phosphate synthase, EC 4.1.3.-, 2.4.2.-
   L-Glutamine + 5-[(5-phospho-1-deoxyribulos-1-ylamino)methylideneamino]-1-(5-phosphoribosyl)imidazole-4-carboxamide -> 5-Amino-1-(5-Phospho-D-ribosyl)imidazole-4-carboxamide + D-erythro-1-(Imidazol-4-yl)glycerol 3-phosphate + L-Glutamate + H+  (cytosol)
   Genes: hisH [ECO111_2747] and hisF [ECO111_2749]

7. Imidazoleglycerol-phosphate dehydratase, EC 4.2.1.19
   D-erythro-1-(Imidazol-4-yl)glycerol 3-phosphate -> H2O + 3-(Imidazol-4-yl)-2-oxopropyl phosphate  (cytosol)
   Genes: hisB [ECO111_2746]

8. Histidinol-phosphate transaminase, EC 2.6.1.9
   L-Glutamate + 3-(Imidazol-4-yl)-2-oxopropyl phosphate -> 2-Oxoglutarate + L-Histidinol phosphate  (cytosol)
   Genes: hisC [ECO111_2745]

9. Histidinol-phosphatase, EC 3.1.3.15
   H2O + L-Histidinol phosphate -> L-Histidinol + Phosphate  (cytosol)
   Genes: hisB [ECO111_2746]

10. Histidinol dehydrogenase, EC 1.1.1.23
   H2O + L-Histidinol + 2 NAD+ -> 3 H+ + L-Histidine + 2 NADH  (cytosol)
   Genes: hisD [ECO111_2744]